N-Acetylphinothricin (cpd17938) in ModelSEED biochemistry

formula C7H12NO5P, charge -2; SMILES CC(=O)N[C@@H](CCP(C)(=O)[O-])C(=O)[O-]; InChIKey VZVQOWUYAAWBCP-LURJTMIESA-L

Synonyms: (2S)-2-acetamido-4-(methylphosphinato)butanoate; N-acetylphosphinothricin; L-N-Acetylphosphinothricin; N-Acetyl-L-Glufosinate; N-Acetylphosphinothricin; N-acetyl-L-phosphinothricin

KEGG C17952; MetaCyc CPD-9999; ChEBI 90940

Formed in:
- S-Adenosyl-L-methionine + e- + Methylcobalamin + N-Adpt <=> L-Methionine + Vitamin B12r + 5'-Deoxyadenosine + N-Acetylphinothricin (rxn14047)
- Acetyl-CoA + Phosphinothricin <=> CoA + H+ + N-Acetylphinothricin (rxn14279, EC 2.3.1.183)
- Acetyl-CoA + L-2-Amino-4-(hydroxymethylphosphinyl)butanoate <=> CoA + H+ + N-Acetylphinothricin (rxn15875, EC 2.3.1.183)
- Acetyl-CoA + CPD-9998 <=> CoA + H+ + N-Acetylphinothricin (rxn25530, EC 2.3.1.183)
- 2 S-Adenosyl-L-methionine + N-Adpt + Donor-H2 <=> S-Adenosyl-homocysteine + L-Methionine + 2 H+ + 5'-Deoxyadenosine + N-Acetylphinothricin + Acceptor (rxn43220, EC 2.1.1.326)
- 2 S-Adenosyl-L-methionine + N-Adpt + Donor-H2 <=> S-Adenosyl-homocysteine + L-Methionine + 5'-Deoxyadenosine + N-Acetylphinothricin + Sulfur-Acceptors (rxn52750)
Consumed in:
- H2O + N-Acetylphinothricin <=> Acetate + Phosphinothricin (rxn14310)
- H2O + N-Acetylphinothricin <=> Acetate + L-2-Amino-4-(hydroxymethylphosphinyl)butanoate (rxn15831)